benzyloxycarbonylleucyl-leucyl-leucine aldehyde (part 1 of 3)
Mus musculus, Comparative Toxicogenomics Database, MeSH C072553

Benzyloxycarbonylleucyl-leucyl-leucine aldehyde results in decreased expression of mRNA:
- Acaa2, Acta2, Actc1, Adss1, Anln, Aoc3, Aph1a, Arg1, Art3, Asb2, Birc5, C1qb, Cacna1h, Ca14, Cavin1, Cavin2, Ccl9, Cd248, Cenpa, Chrm2, Cidea, Cited4, Ckmt2, Clip4, Cmya5, Corin, Cox4i2, Crip2, Cxcl12, Ddc, Egln1, Egln3, Emcn, Eno3, Eppk1, Fam78a, Fbxo10, Fhl2, Fsd2, Gja5, Gsg1l, Gucy1a1, Gyg1, H19, H2-Ab1, Hes1, Higd1b, Hr, Hspb2, Inafm2, Irx3, Itgb1bp2, Kcng2, Klhl6, Ldb3, Lmo7, Lrrc10, Lxn, Masp1, Mb, Mgarp, Mgll, Mtus1, Mybpc3, Mybphl, Myh6, Myl1, Myl7, Mylk3, Myo5b, Myzap, Nacad, Neurl2, Nipsnap2, Nme3, Nmrk2, Pcdh7, Pdgfb, Pdk1, Pdlim5, Pdxp, Perm1, Pfkp, Pip5k1b, Pkig, Plac8, Plekha6, Pln, Plvap, Pnpla3, Ppp1r14c, Prc1, Ptp4a3, Rab33a, Ramp1, Rarres2, Rgma, Rnf208, Selenbp1, Sh3kbp1, Sln, Smtnl2, Snrk, Sox18, Spon2, Spsb4, Srl, Sspn, Strip2, Tesc, Tfrc, Tgfbi, Thy1, Tmem204, Tmod1, Tnni1, Tnni2, Tnni3, Tril, Trim72, Tsc22d4, Uhrf1, Unc13c, Vwf, Zbtb8b (PMID 25566086)
- Ccna2, Ccnb1, Ccnb2, Ccnd3, Cdc20, Cdc25b, Cdc25c, Cdca3, Cdk1, Cdkn2a, Cdkn2c, Cdkn3, Chek1, Fbxl12, Hp, Il1a, Kif20a, Kif4, Knstrn, Lnx1, Nuf2, Psmb9, Sae1, Siah1b, Siah2, Tk1, Tnfaip8l1, Ube2c, Ube2t (PMID 20061341)
- Cryaa (PMID 15914627)

Benzyloxycarbonylleucyl-leucyl-leucine aldehyde results in increased expression of mRNA:
- Blvrb, Cd14, Cd1d1, Cldn4, Crct1, Ddit3, Dnajb1, Dnajc2, Dnmt3l, Dync1h1, Fbxo2, Flnc, Gdf15, Grip1, Hsp90aa1, Hspa1a, Hspa1b, Hsph1, Impact, Insl6, Ivl, Katnb1, Kif1a, Kif1b, Map1b, Mlkl, Mllt11, Mocs1, Mocs2, Mt3, Napb, Ngf, Pax2, Pdpn, Ppp1r15a, Slc6a9, Slc7a11, Slc7a3, Soat2, Sprr2g, Srxn1, Sybu, Taf1a, Tdrp, Tenm4, Zfand2a, Zfp941 (PMID 25566086)
- Agrp, Cat, Cpxm1, Dync1i1, Ephx1, Ephx2, Fbxo6, Gadd45a, Gclm, Gsr, Gss, Gsta2, Gsta3, Gsta4, Gstm1, Gstm2, Gstm3, Gstm5, Mdm2, Mgst1, Mocos, Nedd4l, Nqo1, Osgin1, P2rx6, Ppl, Prdx1, Skp1, Skp2, Sod1, Ubr1, Uchl1, Ufd1, Usp14 (PMID 20061341)
- Psma3, Psma5, Psmb5 (PMID 15525353)
- Cryab, Hspb1 (PMID 15914627)
- Arnt (PMID 14529614)
- Cyp1a1 (PMID 17606337)
- Hmox1 (PMID 12441344)
- Hnrnpa1 (PMID 34822839)
- Pmaip1 (PMID 23593480)
- Sqstm1 (PMID 37258240)
- Ubc (PMID 30186748)

Benzyloxycarbonylleucyl-leucyl-leucine aldehyde results in increased expression of protein:
- Atf3, Atf4, Hif1a, Jun, Myc (PMID 23593480)
- Hsf2, Hsf4, Hspa4, Hspb1 (PMID 15914627)
- Dnajb1, Hspa1b (PMID 15525353)
- Hmox1, Nfe2l2 (PMID 12441344)
- Akt1 (PMID 24933620)
- Bax (PMID 34418242)
- Ctnnb1 (PMID 39880321)
- Cyp1a1 (PMID 18835339)
- Nos3 (PMID 20675566)
- Nr1i3 (PMID 24789201)
- Rbpj (PMID 22302987)
- Sesn2 (PMID 25637945)
- Slc10a2 (PMID 23872411)
- Sqstm1 (PMID 37258240)

Benzyloxycarbonylleucyl-leucyl-leucine aldehyde results in increased ubiquitination of protein:
- Dffb (PMID 18178165)
- Dnajc7 (PMID 24789201)
- Esr1 (PMID 29428397)
- Gpx4 (PMID 38960301)
- Nfe2l2 (PMID 27939242)
- Sesn2 (PMID 25637945)

Benzyloxycarbonylleucyl-leucyl-leucine aldehyde results in decreased degradation of protein:
- Aqp2 (PMID 21734099)
- Cacna1h (PMID 30552955)
- Dffb (PMID 18178165)
- Irf8 (PMID 15837792)
- Nfe2l2 (PMID 14510636)

Benzyloxycarbonylleucyl-leucyl-leucine aldehyde results in increased activity of protein:
- Casp3, Casp9 (PMID 16880202)
- Casp8 (PMID 20100472)
- Cyp1a1 (PMID 18835339)
- Nfe2l2 (PMID 12441344)

Benzyloxycarbonylleucyl-leucyl-leucine aldehyde results in decreased expression of protein:
- Bcl2 (PMID 20449726)
- Cryaa (PMID 15914627)
- Nos2 (PMID 20675566)
- Sort1 (PMID 25805502)

Benzyloxycarbonylleucyl-leucyl-leucine aldehyde affects the localization of protein:
- Ahr (PMID 17445780)
- Tardbp (PMID 19765185)

Benzyloxycarbonylleucyl-leucyl-leucine aldehyde results in increased cleavage of protein:
- Casp3 (PMID 34418242)
- Parp1 (PMID 20100472)

Benzyloxycarbonylleucyl-leucyl-leucine aldehyde results in decreased activity of protein:
- Casp6 (PMID 15914627)
- CYP2B1 (PMID 18835339)

Benzyloxycarbonylleucyl-leucyl-leucine aldehyde results in increased localization of protein:
- Ahr (PMID 12237327)

Benzyloxycarbonylleucyl-leucyl-leucine aldehyde results in decreased expression of:
- Bcl2 (PMID 20100472)

Benzyloxycarbonylleucyl-leucyl-leucine aldehyde results in increased expression of protein modified form:
- Casp3 (PMID 29944914)

Benzyloxycarbonylleucyl-leucyl-leucine aldehyde results in increased phosphorylation of protein:
- Eif2s1 (PMID 21090173)

Benzyloxycarbonylleucyl-leucyl-leucine aldehyde results in decreased degradation of protein alternative form:
- Nfe2l1 (PMID 28549828)

Benzyloxycarbonylleucyl-leucyl-leucine aldehyde results in decreased secretion of protein alternative form:
- Pdyn (PMID 17670969)

Interactions in context:
- MYBPC3 protein affects the reaction [benzyloxycarbonylleucyl-leucyl-leucine aldehyde results in decreased expression of ACAA2 mRNA] (PMID 25566086)
- MYBPC3 protein affects the reaction [benzyloxycarbonylleucyl-leucyl-leucine aldehyde results in decreased expression of ACTC1 mRNA] (PMID 25566086)
- MYBPC3 protein affects the reaction [benzyloxycarbonylleucyl-leucyl-leucine aldehyde results in decreased expression of ADSS1 mRNA] (PMID 25566086)
- benzyloxycarbonylleucyl-leucyl-leucine aldehyde inhibits the reaction [geldanamycin results in increased degradation of AHR protein] (PMID 12237327, 12606767)
- benzyloxycarbonylleucyl-leucyl-leucine aldehyde inhibits the reaction [Tetrachlorodibenzodioxin results in increased degradation of AHR protein] (PMID 10722677, 12002481, 12237327)
- benzyloxycarbonylleucyl-leucyl-leucine aldehyde inhibits the reaction [Tetrachlorodibenzodioxin results in increased degradation of and affects the localization of AHR protein] (PMID 10497241)
- benzyloxycarbonylleucyl-leucyl-leucine aldehyde inhibits the reaction [cadmium acetate results in decreased expression of AKT1 protein] (PMID 24933620)
- benzyloxycarbonylleucyl-leucyl-leucine aldehyde inhibits the reaction [Cadmium Chloride results in increased phosphorylation of AKT1 protein] (PMID 24449419)
- benzyloxycarbonylleucyl-leucyl-leucine aldehyde inhibits the reaction [Cadmium results in increased phosphorylation of AKT1 protein] (PMID 24449419)
- benzyloxycarbonylleucyl-leucyl-leucine aldehyde inhibits the reaction [triptolide results in decreased phosphorylation of AKT1 protein] (PMID 32061799)
- MYBPC3 protein affects the reaction [benzyloxycarbonylleucyl-leucyl-leucine aldehyde results in decreased expression of APH1A mRNA] (PMID 25566086)
- benzyloxycarbonylleucyl-leucyl-leucine aldehyde inhibits the reaction [APP protein modified form results in decreased expression of and results in decreased activity of TERT protein] (PMID 21520056)
- benzyloxycarbonylleucyl-leucyl-leucine aldehyde inhibits the reaction [Lipopolysaccharides results in increased degradation of APPL1 protein] (PMID 25780039)
- benzyloxycarbonylleucyl-leucyl-leucine aldehyde inhibits the reaction [Poly I-C results in increased degradation of APPL1 protein] (PMID 25780039)
- benzyloxycarbonylleucyl-leucyl-leucine aldehyde inhibits the reaction [resiquimod results in increased degradation of APPL1 protein] (PMID 25780039)
- MYBPC3 protein affects the reaction [benzyloxycarbonylleucyl-leucyl-leucine aldehyde results in decreased expression of ARG1 mRNA] (PMID 25566086)
- benzyloxycarbonylleucyl-leucyl-leucine aldehyde promotes the reaction [SP1 protein binds to ARNT promoter] (PMID 14529614)
- bisindolylmaleimide I inhibits the reaction [benzyloxycarbonylleucyl-leucyl-leucine aldehyde results in increased expression of ARNT mRNA] (PMID 14529614)
- MYBPC3 protein affects the reaction [benzyloxycarbonylleucyl-leucyl-leucine aldehyde results in decreased expression of ART3 mRNA] (PMID 25566086)
- Cycloheximide inhibits the reaction [benzyloxycarbonylleucyl-leucyl-leucine aldehyde results in increased expression of ATF3 protein] (PMID 23593480)
- Cycloheximide inhibits the reaction [benzyloxycarbonylleucyl-leucyl-leucine aldehyde results in increased expression of ATF4 protein] (PMID 23593480)
- [MYBPC3 protein affects the susceptibility to benzyloxycarbonylleucyl-leucyl-leucine aldehyde] which results in increased expression of ATG12 mRNA (PMID 25566086)
- benzyloxycarbonylleucyl-leucyl-leucine aldehyde inhibits the reaction [Cadmium results in decreased expression of ATP2A2 protein] (PMID 36983052)
- MitoTEMPO inhibits the reaction [benzyloxycarbonylleucyl-leucyl-leucine aldehyde results in increased expression of BAX protein] (PMID 34418242)
- benzyloxycarbonyl-valyl-alanyl-aspartic acid promotes the reaction [benzyloxycarbonylleucyl-leucyl-leucine aldehyde results in decreased expression of BCL2 protein] (PMID 20449726)
- MitoTEMPO inhibits the reaction [benzyloxycarbonylleucyl-leucyl-leucine aldehyde results in decreased expression of BCL2 protein] (PMID 34418242)
- benzyloxycarbonylleucyl-leucyl-leucine aldehyde inhibits the reaction [Topotecan results in increased degradation of BCL2L1 protein] (PMID 19812371)
- benzyloxycarbonylleucyl-leucyl-leucine aldehyde inhibits the reaction [Topotecan results in increased degradation of BIRC5 protein] (PMID 19812371)
- [MYBPC3 protein affects the susceptibility to benzyloxycarbonylleucyl-leucyl-leucine aldehyde] which results in decreased expression of BOK mRNA (PMID 25566086)
- benzyloxycarbonylleucyl-leucyl-leucine aldehyde inhibits the reaction [STA 9090 inhibits the reaction [PKD1 gene mutant form results in increased expression of BRD4 protein]] (PMID 25877301)
- MYBPC3 protein affects the reaction [benzyloxycarbonylleucyl-leucyl-leucine aldehyde results in decreased expression of C1QB mRNA] (PMID 25566086)
- benzyloxycarbonylleucyl-leucyl-leucine aldehyde inhibits the reaction [Acrylamide results in increased expression of CAPN1 protein] (PMID 37353096)
- MYBPC3 protein affects the reaction [benzyloxycarbonylleucyl-leucyl-leucine aldehyde results in decreased expression of CAR14 mRNA] (PMID 25566086)
- benzyloxycarbonylleucyl-leucyl-leucine aldehyde inhibits the reaction [IFNG protein results in increased activity of CASP1 protein] (PMID 15914627)
- Quercetin inhibits the reaction [benzyloxycarbonylleucyl-leucyl-leucine aldehyde inhibits the reaction [IFNG protein results in increased activity of CASP1 protein]] (PMID 15914627)
- Acetylcysteine inhibits the reaction [benzyloxycarbonylleucyl-leucyl-leucine aldehyde results in increased activity of CASP3 protein] (PMID 20100472)
- benzyloxycarbonylleucyl-leucyl-leucine aldehyde promotes the reaction [Cadmium results in increased cleavage of CASP3 protein] (PMID 31521246)
- benzyloxycarbonylleucyl-leucyl-leucine aldehyde inhibits the reaction [IFNG protein results in increased activity of CASP6 protein] (PMID 15914627)
- Quercetin inhibits the reaction [benzyloxycarbonylleucyl-leucyl-leucine aldehyde inhibits the reaction [IFNG protein results in increased activity of CASP6 protein]] (PMID 15914627)
- benzyloxycarbonylleucyl-leucyl-leucine aldehyde inhibits the reaction [[benzyloxycarbonyl-isoleucyl-glutamyl-threonyl-aspartic acid fluoromethyl ketone results in decreased activity of CASP8 protein] inhibits the reaction [Dexamethasone results in increased expression of TSC22D3 protein]] (PMID 20671745)
- benzyloxycarbonylleucyl-leucyl-leucine aldehyde inhibits the reaction [IFNG protein results in increased activity of CASP8 protein] (PMID 15914627)
- Quercetin inhibits the reaction [benzyloxycarbonylleucyl-leucyl-leucine aldehyde inhibits the reaction [IFNG protein results in increased activity of CASP8 protein]] (PMID 15914627)
- benzyloxycarbonylleucyl-leucyl-leucine aldehyde inhibits the reaction [Acrylamide results in increased cleavage of CAST protein] (PMID 37353096)
- [MYBPC3 protein affects the susceptibility to benzyloxycarbonylleucyl-leucyl-leucine aldehyde] which results in decreased expression of CAV1 mRNA (PMID 25566086)
- MYBPC3 protein affects the reaction [benzyloxycarbonylleucyl-leucyl-leucine aldehyde results in decreased expression of CAVIN1 mRNA] (PMID 25566086)
- benzyloxycarbonylleucyl-leucyl-leucine aldehyde inhibits the reaction [Tetradecanoylphorbol Acetate results in increased expression of CCL2 mRNA] (PMID 19945525)
- [MYBPC3 protein affects the susceptibility to benzyloxycarbonylleucyl-leucyl-leucine aldehyde] which results in decreased expression of CCNB1 mRNA (PMID 25566086)
- MYBPC3 protein affects the reaction [benzyloxycarbonylleucyl-leucyl-leucine aldehyde results in increased expression of CD14 mRNA] (PMID 25566086)
- [MYBPC3 protein affects the susceptibility to benzyloxycarbonylleucyl-leucyl-leucine aldehyde] which results in decreased expression of CDH3 mRNA (PMID 25566086)
- [MYBPC3 protein affects the susceptibility to benzyloxycarbonylleucyl-leucyl-leucine aldehyde] which results in decreased expression of CDK1 mRNA (PMID 25566086)
- benzyloxycarbonylleucyl-leucyl-leucine aldehyde inhibits the reaction [Troglitazone results in decreased expression of CDK2 protein] (PMID 15610522)
- MYBPC3 protein affects the reaction [benzyloxycarbonylleucyl-leucyl-leucine aldehyde results in decreased expression of CENPA mRNA] (PMID 25566086)
- MYBPC3 protein affects the reaction [benzyloxycarbonylleucyl-leucyl-leucine aldehyde results in decreased expression of CHRM2 mRNA] (PMID 25566086)
- [MYBPC3 protein affects the susceptibility to benzyloxycarbonylleucyl-leucyl-leucine aldehyde] which results in decreased expression of CKB mRNA (PMID 25566086)
- MYBPC3 protein affects the reaction [benzyloxycarbonylleucyl-leucyl-leucine aldehyde results in decreased expression of CKMT2 mRNA] (PMID 25566086)
- MYBPC3 protein affects the reaction [benzyloxycarbonylleucyl-leucyl-leucine aldehyde results in increased expression of CLDN4 mRNA] (PMID 25566086)
- MYBPC3 protein affects the reaction [benzyloxycarbonylleucyl-leucyl-leucine aldehyde results in decreased expression of CLIP4 mRNA] (PMID 25566086)
- MYBPC3 protein affects the reaction [benzyloxycarbonylleucyl-leucyl-leucine aldehyde results in decreased expression of CMYA5 mRNA] (PMID 25566086)
- MYBPC3 protein affects the reaction [benzyloxycarbonylleucyl-leucyl-leucine aldehyde results in decreased expression of CORIN mRNA] (PMID 25566086)
- benzyloxycarbonylleucyl-leucyl-leucine aldehyde inhibits the reaction [Valproic Acid results in decreased expression of CREBBP protein] (PMID 27381264)
- benzyloxycarbonylleucyl-leucyl-leucine aldehyde inhibits the reaction [Diethylhexyl Phthalate results in increased degradation of CSNK2B protein] (PMID 37302538)
- benzyloxycarbonylleucyl-leucyl-leucine aldehyde inhibits the reaction [TNFAIP1 protein results in increased degradation of CSNK2B protein] (PMID 37302538)
- benzyloxycarbonylleucyl-leucyl-leucine aldehyde affects the phosphorylation of and affects the localization of CTNNB1 protein (PMID 27693619)
- benzyloxycarbonylleucyl-leucyl-leucine aldehyde inhibits the reaction [Tetrachlorodibenzodioxin results in decreased expression of CTNNB1 protein] (PMID 39880321)
- benzyloxycarbonylleucyl-leucyl-leucine aldehyde results in decreased degradation of and results in increased expression of CTNNB1 protein (PMID 27693619)
- Phenobarbital inhibits the reaction [benzyloxycarbonylleucyl-leucyl-leucine aldehyde results in increased expression of CTNNB1 protein] (PMID 27693619)
- benzyloxycarbonylleucyl-leucyl-leucine aldehyde inhibits the reaction [Tetrachlorodibenzodioxin results in increased activity of CYP1A1 protein] (PMID 18835339)
- benzyloxycarbonylleucyl-leucyl-leucine aldehyde promotes the reaction [Cadmium Chloride results in increased expression of CYP1A1 mRNA] (PMID 17606337)
- benzyloxycarbonylleucyl-leucyl-leucine aldehyde promotes the reaction [Copper results in increased expression of CYP1A1 mRNA] (PMID 16093525)
- benzyloxycarbonylleucyl-leucyl-leucine aldehyde promotes the reaction [Cycloheximide results in increased expression of CYP1A1 mRNA] (PMID 17606337)
- benzyloxycarbonylleucyl-leucyl-leucine aldehyde promotes the reaction [Lead results in increased expression of CYP1A1 mRNA] (PMID 16093525)
- benzyloxycarbonylleucyl-leucyl-leucine aldehyde promotes the reaction [Mercury results in increased expression of CYP1A1 mRNA] (PMID 16093525)
- benzyloxycarbonylleucyl-leucyl-leucine aldehyde promotes the reaction [sodium arsenite results in increased expression of CYP1A1 mRNA] (PMID 17606337)
- benzyloxycarbonylleucyl-leucyl-leucine aldehyde promotes the reaction [Tetrachlorodibenzodioxin results in increased expression of CYP1A1 mRNA] (PMID 10722677, 10777561, 18835339)
- benzyloxycarbonylleucyl-leucyl-leucine aldehyde inhibits the reaction [Tetrachlorodibenzodioxin results in increased activity of CYP2B1 protein] (PMID 18835339)
- benzyloxycarbonylleucyl-leucyl-leucine aldehyde inhibits the reaction [1,2-dithiol-3-thione inhibits the reaction [Tunicamycin results in increased expression of DDIT3 mRNA]] (PMID 22959925)
- DFFA protein inhibits the reaction [benzyloxycarbonylleucyl-leucyl-leucine aldehyde results in increased ubiquitination of DFFB protein] (PMID 18178165)
- 1,4-bis(2-(3,5-dichloropyridyloxy))benzene promotes the reaction [benzyloxycarbonylleucyl-leucyl-leucine aldehyde results in increased ubiquitination of DNAJC7 protein] (PMID 24789201)
- benzyloxycarbonylleucyl-leucyl-leucine aldehyde promotes the reaction [DNAJC7 protein results in increased expression of NR1I3 protein] (PMID 24789201)
- NR1I3 protein affects the reaction [1,4-bis(2-(3,5-dichloropyridyloxy))benzene promotes the reaction [benzyloxycarbonylleucyl-leucyl-leucine aldehyde results in increased ubiquitination of DNAJC7 protein]] (PMID 24789201)
- benzyloxycarbonylleucyl-leucyl-leucine aldehyde inhibits the reaction [Ethanol results in increased degradation of DNMT1 protein] (PMID 23395981)
- benzyloxycarbonylleucyl-leucyl-leucine aldehyde inhibits the reaction [Ethanol results in increased degradation of DNMT3A protein] (PMID 23395981)
- benzyloxycarbonylleucyl-leucyl-leucine aldehyde inhibits the reaction [Ethanol results in increased degradation of DNMT3B protein] (PMID 23395981)
- MYBPC3 protein affects the reaction [benzyloxycarbonylleucyl-leucyl-leucine aldehyde results in increased expression of DNMT3L mRNA] (PMID 25566086)
- MYBPC3 protein affects the reaction [benzyloxycarbonylleucyl-leucyl-leucine aldehyde results in increased expression of DYNC1H1 mRNA] (PMID 25566086)
- [MYBPC3 protein affects the susceptibility to benzyloxycarbonylleucyl-leucyl-leucine aldehyde] which results in decreased expression of EGFL7 mRNA (PMID 25566086)
- MYBPC3 protein affects the reaction [benzyloxycarbonylleucyl-leucyl-leucine aldehyde results in decreased expression of EGLN1 mRNA] (PMID 25566086)
- MYBPC3 protein affects the reaction [benzyloxycarbonylleucyl-leucyl-leucine aldehyde results in decreased expression of EGLN3 mRNA] (PMID 25566086)
- [MYBPC3 protein affects the susceptibility to benzyloxycarbonylleucyl-leucyl-leucine aldehyde] which results in increased expression of EIF2AK2 mRNA (PMID 25566086)
- benzyloxycarbonylleucyl-leucyl-leucine aldehyde inhibits the reaction [1,2-dithiol-3-thione inhibits the reaction [Tunicamycin results in increased expression of EIF2AK3 mRNA]] (PMID 22959925)
- MYBPC3 protein affects the reaction [benzyloxycarbonylleucyl-leucyl-leucine aldehyde results in decreased expression of ENO3 mRNA] (PMID 25566086)
- benzyloxycarbonylleucyl-leucyl-leucine aldehyde affects the reaction [PTK2B protein affects the ubiquitination of ESR1 protein] (PMID 29428397)
- benzyloxycarbonylleucyl-leucyl-leucine aldehyde inhibits the reaction [Estradiol results in decreased expression of ESR1 protein] (PMID 16055746)
- benzyloxycarbonylleucyl-leucyl-leucine aldehyde inhibits the reaction [Gonadotropin-Releasing Hormone results in decreased expression of ESR1 protein] (PMID 16055746)
- [MYBPC3 protein affects the susceptibility to benzyloxycarbonylleucyl-leucyl-leucine aldehyde] which results in decreased expression of FAHD1 mRNA (PMID 25566086)
- [MYBPC3 protein affects the susceptibility to benzyloxycarbonylleucyl-leucyl-leucine aldehyde] which results in increased expression of FAM13B mRNA (PMID 25566086)
- MYBPC3 protein affects the reaction [benzyloxycarbonylleucyl-leucyl-leucine aldehyde results in decreased expression of FBXO10 mRNA] (PMID 25566086)
- benzyloxycarbonylleucyl-leucyl-leucine aldehyde inhibits the reaction [FBXO32 protein results in decreased expression of KCNN2 protein] (PMID 30635400)
- FBXW7 protein promotes the reaction [NFKB1 gene mutant form inhibits the reaction [arsenite inhibits the reaction [Cycloheximide inhibits the reaction [benzyloxycarbonylleucyl-leucyl-leucine aldehyde results in decreased degradation of and results in increased expression of MYC protein]]]] (PMID 24457827)
- [MYBPC3 protein affects the susceptibility to benzyloxycarbonylleucyl-leucyl-leucine aldehyde] which results in decreased expression of G0S2 mRNA (PMID 25566086)
- benzyloxycarbonylleucyl-leucyl-leucine aldehyde inhibits the reaction [Oxygen deficiency results in decreased expression of GAD1 protein] (PMID 29107683)
- benzyloxycarbonylleucyl-leucyl-leucine aldehyde inhibits the reaction [Oxygen deficiency results in decreased expression of GAD2 protein] (PMID 29107683)
- [MYBPC3 protein affects the susceptibility to benzyloxycarbonylleucyl-leucyl-leucine aldehyde] which results in increased expression of GADD45G mRNA (PMID 25566086)
- MYBPC3 protein affects the reaction [benzyloxycarbonylleucyl-leucyl-leucine aldehyde results in increased expression of GDF15 mRNA] (PMID 25566086)
- [MYBPC3 protein affects the susceptibility to benzyloxycarbonylleucyl-leucyl-leucine aldehyde] which results in decreased expression of GPR146 mRNA (PMID 25566086)
- benzyloxycarbonylleucyl-leucyl-leucine aldehyde inhibits the reaction [triptolide results in decreased expression of GPX4 protein] (PMID 38960301)
- triptolide promotes the reaction [benzyloxycarbonylleucyl-leucyl-leucine aldehyde results in increased ubiquitination of GPX4 protein] (PMID 38960301)
